# 3-iodothyronamine
Type: metabolite

Targets:
1. TA1 receptor [Taar1] (agonist, full agonist; pEC50 6.5-7.0; mouse; PMID 15146179, 16451074, 17497842)
2. TA1 receptor [Taar1] (agonist, full agonist; pEC50 7.5-7.9; rat; PMID 15146179, 16451074, 17497842)